MiRNA-assisted immunotherapy
MiRNA-Based Therapies for Lung Cancer: Opportunities and Challenges?. Han Yang, et al. Biomolecules. 2023 Jun;13(6). PMC10295928, F6

MiRNA-assisted immunotherapy. Alterations in intracellular-related signaling have four main effects on immunotherapy resistance: (A) Excessive activation of intracellular MAPK kinase pathway leads to IL-8 and VEGF production and inhibits T-lymphocyte infiltration into tumor tissue; (B) Loss of activity of the PTEN protein pathway leads to increased PI3K activity and reduced cytotoxic T-lymphocyte activity; (C) Over-activation of the Wnt signaling pathway leads to impaired or even suppressed production of MIP-1, which reduces infiltration of CD103+ dendritic cells (DCs) into tumor tissue; (D) Mutations in the JAK1/JAK2 gene promote the excessive activity of STATs family proteins and consequently the appearance of abnormal forms of IFN-γ receptors on the surface of tumor cells. MiRNAs can cause or reverse targeted therapy resistance through the mechanisms described above

Automatic matches of the figure's words to Homo sapiens gene names (unchecked): CCL4, JAK1, JAK2, ZEB1, FGD5-AS1, PTEN, MIR576
